# PLAAT4
Organism: Homo sapiens
Identifier: Q9UL19
Protein name: Phospholipase A and acyltransferase 4

Regulation collected from pathway and interaction resources:
RARA (Retinoic acid receptor alpha) acts on PLAAT4 [SPIKE; PMID 15850806]
Signalling regulators without a cited paper, each inhibits PLAAT4: CYLD, DHX58, RNF125, SLC25A32 [KEGG]
Signalling regulators without a cited paper, each activates PLAAT4: IFNG [Wang]; TRIM25 [KEGG]
RARA (Retinoic acid receptor alpha) regulates transcription of PLAAT4 [PAZAR, RegNetwork, TRED, DoRothEA confidence A; PMID 17239240]
RARB (Retinoic acid receptor beta) induces transcription of PLAAT4 [RegNetwork, TFactS, TRED, DoRothEA confidence D; PMID 15850806]
Transcription factors without a cited paper, each regulates transcription of PLAAT4: AR [HOCOMOCO, RegNetwork, TRED, DoRothEA confidence C]

Intercellular roles and location: intracellular, transmembrane